MNXR201949: reaction in the MetaNetX namespace

Reaction: CTP [side 1] + dGTP [side 2] = CTP [side 2] + dGTP [side 1]
Mass and charge balanced. Transport between compartments.

The same reaction in each source database:
- Rhea 73631: dGTP(in) + CTP(out) = dGTP(out) + CTP(in)
